Organism: Bos taurus
Type: enzyme
EC: 3.5.1.89
General function: Involved in N-acetylglucosaminylphosphatidylinositol de
Specific function: Involved in the second step of GPI biosynthesis. De-N-acetylation of N-acetylglucosaminyl-phosphatidylinositol (By similarity).

## Pathways
Glycolipid biosynthesis; Glycosylphosphatidylinositol-anchor biosynthesis

## Associated metabolites
Acetic acid

Protein: N-acetylglucosaminyl-phosphatidylinositol de-N-acetylase (gene PIGL, UniProt A6QQ24, BMDBP00948)